# ADAT3
Organism: Homo sapiens
Identifier: Q96EY9
Protein name: tRNA-specific adenosine-34 deaminase regulatory subunit ADAT3

Regulation collected from pathway and interaction resources:
ATM (Serine-protein kinase ATM) acts on ADAT3 [SPIKE; PMID 17525332]

Intercellular roles and location: intracellular